Text mining of the figure suggests these Homo sapiens genes: ADA, LPCAT3, ACSL4, GPX4

Caption: Proposed cellular mechanisms of ferroptosis. Ferroptosis occurs when the reduction of PL-PUFA (PE)-OOH via GPX4 is insufficient to prevent iron-mediated L-ROS accumulation. An important cysteine supply route for GSH synthesis is the import of cystine via the antiporter system Xc- (). An additional or alternative cysteine route is transsulphuration (1a). GSSG is reversed into GSH with the catalytic action of NADPH-dependent GR () generated in the penthose phosphate patway (2a). GSH is a cofactor of the GPX4 enzyme that prevents the accumulation of PL-PUFA(PE)-OOH by converting them to PL-PUFA(PE)-OH (), and in the process of GPX4 maturation participates IPP from the mevalonate pathway (3a). Free redox active iron is involved in the formation of L-ROS from membrane PL-PUFA(PE) through the Fenton reaction and oxidation by15-LOX-1 (). ACSL4 and LPCAT3 enzymes are involved in the formation of PL-PUFA (PE) (4a). AA – arachidonic acid; ACSL4 – acyl-CoA synthetase long chain family member 4; AdA – adrenic acid; GPX4 – glutathione peroxidase; GR – glutathione reductase; GSH – glutathione reduced form; GSSG – glutathione disulfide; IPP – isopentenyl pyrophosphate; LIP – labile iron pool; 15-LOX-1 – 15-lipooxygenase-1; LPCAT3-- lysophosphatidylcholine acyltransferase; L-ROS – lipid reactive oxygen species;PE – phosphatidylethanolamine; NADP – nicotinamide adenine dinucleotide phosphate; NADPH – reduced nicotinamide adenine dinucleotide phosphate; PL-PUFA(PE)-OH – lipid alcohol; PL-PUFA(PE)-OOH – PUFA-containing phospholipid hydroperoxides; PL-PUFA(PE) – PUFA-containing phospholipids; PUFA – polyunsaturated fatty acid; Se – selenocysteine
Paper: Ferroptosis: Regulated Cell Death. Ivana Čepelak, et al. Arh Hig Rada Toksikol. 2020 Jun;71(2):99-109. PMC7968485, F1
Pathway figure: Ferroptosis: Regulated Cell Death
